# solute carrier family 66, member 2
KEGG ortholog K23679
Symbol: PQLC1, SLC66A2

Functional classification:
  KEGG Orthology (KO) > Brite Hierarchies > Protein families: signaling and cellular processes > Transporters
  Transporters > Solute carrier family (SLC) > SLC66: Lysosomal lysine-arginine transporter

Genes in model organisms:
  Homo sapiens (human): SLC66A2
  Mus musculus (house mouse): Slc66a2
  Drosophila melanogaster (fruit fly): CG13784
  Caenorhabditis elegans (nematode): T19A6.1
  Saccharomyces cerevisiae (budding yeast): ANY1
  Rattus norvegicus (rat): Slc66a2
  Danio rerio (zebrafish): si:dkey-246g23.2, slc66a2

Cross-references:
  TC: 2.A.43
